A pathway in Saccharomyces cerevisiae.

Steps of the pathway (the order is not curated; it follows the arrows of the diagram):
1. glycerol + ATP => glycerol-3-phosphate + (ADP, H⁺) (catalysed by GUT1)
2. glycerol-3-phosphate + ubiquinone-6 => glycerone phosphate + ubiquinol-6 (catalysed by GUT2)
3. glycerone phosphate -> ([Glycolysis], [Glycolysis and gluconeogenesis]) (dashed line)

Gene products (2): GUT1, GUT2

Small molecules: glycerol, ubiquinol-6, ATP, ADP, glycerone phosphate, glycerol-3-phosphate, ubiquinone-6, H⁺

This is the pathway: Aerobic glycerol catabolism
Organism: Saccharomyces cerevisiae. WikiPathways WP224.
Classified as: classic metabolic pathway

Under aerobic conditions, S. cerevisiae is able to utilize glycerol as a sole carbon and energy source. Glycerol degradation is a two-step process; the first step of glycerol phosphorylation occurs in the cytosol, then glycerol-3-phosphate enters the mitochondrion where the second step of conversion to dihydroxyacetone is catalyzed. Dihydroxyacetone is then returned to the cytosol where it enters into either glycolysis or gluconeogenesis. The genes encoding the enzymes catalyzing glycerol catabolism, GUT1 and GUT2, are carbon source regulated; gene expression is repressed when cells are grown on fermentable carbon sources such as glucose and up-regulated on non-fermentable carbon sources such as glycerol or ethanol. 

Description source: YeastPathways.

Linked pathways: Glycolysis; Glycolysis and gluconeogenesis
References:
- glycerol degradation YeastPathways. URL https://pathway.yeastgenome.org/YEAST/NEW-IMAGE?type=PATHWAY&object=AERO-GLYCEROL-CAT-PWY
- Grauslund M et al. (2000) Carbon source-dependent transcriptional regulation of the mitochondrial glycerol-3-phosphate dehydrogenase gene, GUT2, from Saccharomyces cerevisiae. Can J Microbiol. PMID 11142398
- Grauslund M et al. (1999) Expression of GUT1, which encodes glycerol kinase in Saccharomyces cerevisiae, is controlled by the positive regulators Adr1p, Ino2p and Ino4p and the negative regulator Opi1p in a carbon source-dependent fashion. Nucleic Acids Res. PMID 10536147
- Sprague GF et al. (1977) Isolation and characterization of Saccharomyces cerevisiae mutants defective in glycerol catabolism. J Bacteriol. PMID 191434